CDRT15L2 (Homo sapiens): relations recorded in Comparative Toxicogenomics Database

CDRT15L2 is affected by clothianidin [PMID 31626844]; p-chloromercuribenzoic acid [PMID 27188386].